CORO1A (Homo sapiens): relations recorded in PhosphoSitePlus

CORO1A has its phosphorylation controlled by PRKCA [PMID 23100250, 34189278].